SynGO synapse annotation of Syngr1
Organism: Mus musculus
Type: Gene Ontology causal activity model
Rationale: In this paper, the authors demonstrate impairment of short-term and long-term plasticity in synaptogyrin/synaptophysin double knockout (DKO) mice (Fig. 5C; Fig. 6C, Fig. 7 C-D): No changes in basal synaptic transmission were observed: CA3->CA1 EPSPs and paired-pulse facilitation (PPF) at all interpulse intervals, providing no evidence for a role of these proteins in exocytosis (but see PMID: 31090538) However, the study reveals significant impairment of short-term plasticity in DKO (Fig. 5C). Furthermore, posttetanic potentiation (PTP) in DKO and synaptogyrin 1 single KO is reduced by 50% (Fig. 6C), suggesting involvement in physiological PTP induction. Moreover, long-term plasticity (LTP) in response to tetanic field stimulation of Shaeffer collateral pathway is significantly reduced (Fig. 7). In order to exclude LTP impairment as a secondary consequence of reduced PTP, LTP is measured in voltage-pairing protocol, which confirms the observation. Thus, this data suggests involvement of synaptogyrin 1 in modulation of chemical synaptic transmission by an unknown mechanism.. Experimental description: Materials and Methods: Generation of Knockout Mice Electrophysiological Recordings Hippocampal slices (250-300 m) were prepared from 8- to 14- week-old control and mutant mice

Annotated activities:
1. activity of Syngr1 [PMID 10595519]
   part of: modulation of chemical synaptic transmission (occurs in Schaffer collateral - CA1 synapse) [PMID 10595519]

Gene products: Syngr1